Organism: Homo sapiens
Source: GPCRdb, subfamily

Members (3):
OR3A1, OR3A2, OR3A3

Category: Odorant family 3